Reaction: Sudan Orange G + O2 = Oxidized Sudan Orange G + 2 H2O
Not balanced or not checked.
Compounds:
- Sudan Orange G (MNXM1133078; sabiorkM:32165), C12H10N2O2, charge 0, SMILES OC1=CC(O)=C(N=NC2=CC=CC=C2)C=C1
- O2 (MNXM735438; chebi:15379), O2, charge 0, SMILES O=O
- Oxidized Sudan Orange G (MNXM1137488; sabiorkM:32164)
- H2O (WATER; mnx:WATER), H2O, charge 0, SMILES [H]O[H]

The same reaction in each source database:
- SABIO-RK: O2 + Sudan Orange G = 2 H2O + Oxidized Sudan Orange G

Names: laccase
EC numbers: 1.10.3.2 (laccase)
Source identifiers: SABIO-RK 15811
MetaNetX MNXR195195
